Regulation of the mTORC1 signaling via ubiquitination and degradation of CASTOR1 by RNF167 (Human)
GO-CAM causal activity model. Organism: Homo sapiens.
Gene products: AKT1, CASTOR1, NPRL2, RNF167, WDR24

Steps, upstream to downstream:
1. molecular sensor activity, enabled by CASTOR1 [direct assay: PMID 26972053]
   occurs in: cytosol [PMID 26972053]
   part of: positive regulation of TORC1 signaling (part of cellular response to L-arginine) [PMID 26972053]
   small-molecule activator (+): argininium(1+)
   directly negatively regulates (-) step 4 (CASTOR1 protein sequestering activity) [direct assay: PMID 26972053]
2. protein serine/threonine kinase activity, enabled by AKT1 [direct assay: PMID 33594058]
   input: CASTOR1 [PMID 33594058]
   part of: positive regulation of TORC1 signaling [PMID 33594058]
   provides input for step 3 (RNF167 ubiquitin-protein transferase activity) [direct assay: PMID 33594058]
3. ubiquitin-protein transferase activity, enabled by RNF167 [direct assay: PMID 33594058]
   input: CASTOR1 [PMID 33594058]
   part of: protein K29-linked ubiquitination (part of ubiquitin-dependent protein catabolic process (part of positive regulation of TORC1 signaling)) [PMID 33594058]
   directly negatively regulates (-) step 4 (CASTOR1 protein sequestering activity) [direct assay: PMID 33594058]
4. protein sequestering activity, enabled by CASTOR1 [direct assay: PMID 33594058]
   input: GATOR2 complex [PMID 33594058]
   occurs in: cytosol [PMID 26972053]
   part of: negative regulation of TORC1 signaling (part of cellular response to amino acid starvation) [PMID 26972053, PMID 33594058]
   directly negatively regulates (-) step 5 (WDR24 ubiquitin protein ligase activity) [direct assay: PMID 33594058]
5. ubiquitin protein ligase activity, enabled by WDR24 [direct assay: PMID 36528027]
   input: NPRL2 [PMID 36528027]
   occurs in: lysosomal membrane [PMID 28199306]
   part of: protein K6-linked ubiquitination (part of positive regulation of TORC1 signaling (part of cellular response to nutrient levels)) [PMID 36528027]